Curated chemical-gene interactions, Comparative Toxicogenomics Database
Organism: Oncorhynchus mykiss

The compound binds to protein:
- SLCO1D1 (PMID 25218291)

Compound: estrone sulfate (MeSH C017296)
